Transport, Outer Membrane in Escherichia coli str. K-12 substr. MG1655
Subsystem of Ecoli-GEM, a genome-scale metabolic model of Escherichia coli str. K-12 substr. MG1655. It holds 58 reactions and 27 genes.

- 1,4-alpha-D-glucan [extracellular space] => 1,4-alpha-D-glucan [periplasm]. 1,4-alpha-D-glucan transport via diffusion (extracellular to periplasm) irreversible (EC 2.4.1.161), encoded by lamB [b4036]. MetaNetX MNXR94694.
- 2 Deoxy D glucose [extracellular space] <=> 2 Deoxy D glucose [periplasm]. 2-Deoxy-D-glucose transport via diffusion (extracellular), encoded by ompN [b1377] or phoE [b0241] or ompC [b2215] or ompF [b0929].
- 4-aminobenzoyl-glutamate [extracellular space] <=> 4-aminobenzoyl-glutamate [periplasm]. P-aminobenzoyl glutamate transport via diffusion (extracellular to periplasm), encoded by phoE [b0241] or ompN [b1377] or ompC [b2215] or ompF [b0929].
- N-Acetylneuraminate [extracellular space] <=> N-Acetylneuraminate [periplasm]. N-acetylneuraminate transport via diffusion (extracellular to periplasm), encoded by nanC [b4311] or ompF [b0929] or ompC [b2215]. Rhea 28994, 28993; MetaNetX MNXR95292.
- Adenosine [extracellular space] <=> Adenosine [periplasm]. Adenosine transport via diffusion (extracellular to periplasm), encoded by tsx [b0411]. MetaNetX MNXR95460.
- Adenosylcobalamin [extracellular space] + H+ [periplasm] => Adenosylcobalamin [periplasm] + H+ [cytosol]. Adenosylcobalimin transport via ton system (extermal), encoded by tonB [b1252] and exbD [b3005] and exbB [b3006] and btuB [b3966]. MetaNetX MNXR95472.
- (2R,4S)-2-methyl-2,3,3,4-tetrahydroxytetrahydrofuran [extracellular space] <=> (2R,4S)-2-methyl-2,3,3,4-tetrahydroxytetrahydrofuran [periplasm]. Ai2 transport, outer membrane, encoded by ompC [b2215] or ompF [b0929] or phoE [b0241] or ompN [b1377].
- Aerobactin minus Fe3 [periplasm] + H+ [periplasm] => Aerobactin minus Fe3 [extracellular space] + H+ [cytosol]. Aerobactin secretion (to extracellular), no gene assigned. MetaNetX MNXR95929.
- Aerobactin [extracellular space] + H+ [periplasm] => Aerobactin [periplasm] + H+ [cytosol]. Aerobactin transport via ton system (extracellular), no gene assigned. MetaNetX MNXR95930.
- Cobinamide [extracellular space] + H+ [periplasm] => Cobinamide [periplasm] + H+ [cytosol]. Cobinamide transport via ton system (extermal), encoded by tonB [b1252] and exbD [b3005] and exbB [b3006] and btuB [b3966]. MetaNetX MNXR96468.
- Cob(I)alamin [extracellular space] + H+ [periplasm] => Cob(I)alamin [periplasm] + H+ [cytosol]. Cob(1)alamin transport via ton system (extermal), encoded by tonB [b1252] and exbD [b3005] and exbB [b3006] and btuB [b3966]. MetaNetX MNXR96472.
- Methane [extracellular space] <=> Methane [periplasm]. Methane Transport(extracellular via diffusion), no gene assigned.
- Cellobiose [extracellular space] <=> Cellobiose [periplasm]. Cellobiose transport transport via diffusion extracellular to periplasm, encoded by phoE [b0241] or ompN [b1377] or ompF [b0929] or ompC [b2215]. MetaNetX MNXR96760.
- Chloramphenicol [periplasm] + H+ [periplasm] => Chloramphenicol [extracellular space] + H+ [cytosol]. Chloramphenicol transport via TolC system, encoded by (acrA [b0463] and tolC [b3035] and acrD [b2470]) or (acrA [b0463] and tolC [b3035] and acrB [b0462]). MetaNetX MNXR96809.
- Coprogen [extracellular space] + H+ [periplasm] => Coprogen [periplasm] + H+ [cytosol]. Coprogen transport via ton system (extracellular), encoded by fhuE [b1102] and tonB [b1252] and exbD [b3005] and exbB [b3006]. MetaNetX MNXR96875.
- Cesium ion [extracellular space] <=> Cesium ion [periplasm]. Cesium transport via diffusion, encoded by ompF [b0929] or ompC [b2215] or phoE [b0241] or ompN [b1377].
- Cu+ [cytosol] + H+ [extracellular space] => Cu+ [extracellular space] + H+ [cytosol]. Copper transport out via proton antiport, encoded by cusC [b0572] and cusB [b0574] and cusF [b0573] and cusA [b0575]. MetaNetX MNXR96953.
- Deoxyadenosine [extracellular space] <=> Deoxyadenosine [periplasm]. Deoxyadenosine transport via diffusion (extracellular to periplasm), encoded by tsx [b0411]. MetaNetX MNXR97081.
- Deoxycytidine [extracellular space] <=> Deoxycytidine [periplasm]. Deoxycytidine transport via diffusion (extracellular to periplasm), encoded by tsx [b0411]. MetaNetX MNXR97208.
- Dodecanoate (n-C12:0) [extracellular space] => Dodecanoate (n-C12:0) [periplasm]. Fatty acid (dodecanoate) transport via facilitated irreversible diffusion (extracellular to periplasm), encoded by fadL [b2344]. MetaNetX MNXR97211.
- 2,3-Dihydroxypropane-1-sulfonate [extracellular space] <=> 2,3-Dihydroxypropane-1-sulfonate [periplasm]. 2,3-dihydroxypropane 1-sulfonate transport via diffusion, encoded by ompL [b3875].
- Doxorubicin [periplasm] + H+ [periplasm] => Doxorubicin [extracellular space] + H+ [cytosol]. Doxorubicin transport via TolC system, encoded by (acrA [b0463] and tolC [b3035] and acrB [b0462]) or (acrA [b0463] and tolC [b3035] and acrD [b2470]). MetaNetX MNXR97761.
- Deoxyuridine [extracellular space] <=> Deoxyuridine [periplasm]. Deoxyuridine transport via diffusion (extracellular to periplasm), encoded by tsx [b0411]. MetaNetX MNXR97819.
- FAD [periplasm] <=> FAD [extracellular space]. FAD transport, outer membrane, encoded by phoE [b0241] or ompC [b2215] or ompN [b1377] or ompF [b0929].
- Fe(III)dicitrate [extracellular space] + H+ [periplasm] => Fe(III)dicitrate [periplasm] + H+ [cytosol]. Ferric-dicitrate transport via ton system (extracellular), encoded by tonB [b1252] and exbD [b3005] and exbB [b3006] and fecA [b4291]. MetaNetX MNXR99509.
- Ferric 2,3-dihydroxybenzoylserine [extracellular space] + H+ [periplasm] => Ferric 2,3-dihydroxybenzoylserine [periplasm] + H+ [cytosol]. Ferric 2,3-dihydroxybenzoylserine transport via ton system (extracellular), encoded by (tonB [b1252] and exbD [b3005] and exbB [b3006] and fiu [b0805]) or (tonB [b1252] and exbD [b3005] and exbB [b3006] and cirA [b2155]). MetaNetX MNXR99512.
- Fe(III)hydroxamate [extracellular space] + H+ [periplasm] => Fe(III)hydroxamate [periplasm] + H+ [cytosol]. Fe(III)hydroxamine transport via ton system (extracellular), encoded by tonB [b1252] and exbD [b3005] and exbB [b3006] and fhuA [b0150]. MetaNetX MNXR99521.
- Ferrichrome [extracellular space] + H+ [periplasm] => Ferrichrome [periplasm] + H+ [cytosol]. Ferrichrome transport via ton system (extracellular), encoded by tonB [b1252] and exbD [b3005] and exbB [b3006] and fhuA [b0150]. MetaNetX MNXR99537.
- Fe-enterobactin [extracellular space] + H+ [periplasm] => Fe-enterobactin [periplasm] + H+ [cytosol]. Fe-enterobactin transport via ton system (extracellular), encoded by fepA [b0584] and tonB [b1252] and exbD [b3005] and exbB [b3006]. MetaNetX MNXR99549.
- Generic ferrioxamine-Fe-III [extracellular space] + H+ [periplasm] => Generic ferrioxamine-Fe-III [periplasm] + H+ [cytosol]. Ferroxamine transport via ton system (extracellular), encoded by fhuA [b0150] and tonB [b1252] and exbD [b3005] and exbB [b3006]. MetaNetX MNXR143102.
- FMN [periplasm] <=> FMN [extracellular space]. FMN transport, outer membrane, encoded by ompF [b0929] or phoE [b0241] or ompC [b2215] or ompN [b1377].
- Fusidic acid [periplasm] + H+ [periplasm] => Fusidic acid [extracellular space] + H+ [cytosol]. Fusidic acid transport via TolC system, encoded by (acrA [b0463] and tolC [b3035] and acrB [b0462]) or (acrA [b0463] and tolC [b3035] and acrD [b2470]). MetaNetX MNXR99718.
- D-Glucose [extracellular space] => D-Glucose [periplasm]. Glucose transport via diffusion (extracellular to periplasm), encoded by lamB [b4036]. MetaNetX MNXR100188.
- Guanine [extracellular space] <=> Guanine [periplasm]. Guanine transport via diffusion (extracellular to periplasm), encoded by tsx [b0411]. MetaNetX MNXR100465.
- Hexadecanoate (n-C16:0) [extracellular space] => Hexadecanoate (n-C16:0) [periplasm]. Hexadecanoate transport via facilitated irreversible diffusion (extracellular to periplasm), encoded by fadL [b2344]. Rhea 45257, 45256; MetaNetX MNXR99101.
- Hexadecenoate (n-C16:1) [extracellular space] => Hexadecenoate (n-C16:1) [periplasm]. Hexadecenoate transport via facilitated irreversible diffusion (extracellular to periplasm), encoded by fadL [b2344]. MetaNetX MNXR99102.
- Inosine [extracellular space] <=> Inosine [periplasm]. Inosine transport via diffusion (extracellular to periplasm), encoded by tsx [b0411]. MetaNetX MNXR100849.
- Maltohexaose [extracellular space] => Maltohexaose [periplasm]. Maltohexaose transport via diffusion (extracellular to periplasm) irreversible, encoded by lamB [b4036]. MetaNetX MNXR101354.
- Maltopentaose [extracellular space] => Maltopentaose [periplasm]. MaltopentaoseMaltotriose transport via diffusion (extracellular to periplasm) irreversible, encoded by lamB [b4036]. MetaNetX MNXR101356.
- Maltotriose [extracellular space] => Maltotriose [periplasm]. Maltotriose transport via diffusion (extracellular to periplasm) irreversible, encoded by lamB [b4036]. MetaNetX MNXR101359.
- Maltotetraose [extracellular space] => Maltotetraose [periplasm]. MaltotetraoseMaltotriose transport via diffusion (extracellular to periplasm) irreversible, encoded by lamB [b4036]. MetaNetX MNXR101361.
- Maltose [extracellular space] => Maltose [periplasm]. MaltoseMaltotriose transport via diffusion (extracellular to periplasm) irreversible, encoded by lamB [b4036]. Rhea 33173, 33172; MetaNetX MNXR101364.
- Methylphosphonic acid [extracellular space] <=> Methylphosphonic acid [periplasm]. Methylphosphonic acid transport via diffusion (extracellular to periplasm), encoded by ompF [b0929] or phoE [b0241] or ompC [b2215] or ompN [b1377].
- 1-O-methyl-Beta-D-glucuronate [extracellular space] <=> 1-O-methyl-Beta-D-glucuronate [periplasm]. 1-O-methyl-Beta-D-glucuronate via diffusion (extracellular), encoded by ompN [b1377] or phoE [b0241] or ompC [b2215] or ompF [b0929].
- H+ [periplasm] + Minocycline [periplasm] => H+ [cytosol] + Minocycline [extracellular space]. Minocycline transport via TolC system, encoded by (acrA [b0463] and tolC [b3035] and acrD [b2470]) or (acrA [b0463] and tolC [b3035] and acrB [b0462]). MetaNetX MNXR101583.
- Myo-Inositol hexakisphosphate [extracellular space] => Myo-Inositol hexakisphosphate [periplasm]. Myo-inositol phosphate transport via diffusion (extracellular to periplasm), no gene assigned. MetaNetX MNXR101585.
- Octadecanoate (n-C18:0) [extracellular space] => Octadecanoate (n-C18:0) [periplasm]. Octadecanoate transport via facilitated irreversible diffusion (extracellular to periplasm), encoded by fadL [b2344]. Rhea 39807, 39808; MetaNetX MNXR99109.
- Octadecenoate (n-C18:1) [extracellular space] => Octadecenoate (n-C18:1) [periplasm]. Octadecenoate (n-C18:1) transport via facilitated irreversible diffusion (extracellular to periplasm), encoded by fadL [b2344]. Rhea 33658, 33655; MetaNetX MNXR99110.
- Protoheme [periplasm] => Protoheme [extracellular space]. Protoheme transport irreversible out via diffusion (periplasm to extracellular), no gene assigned. MetaNetX MNXR102625.
- Sulphoquinovose [extracellular space] <=> Sulphoquinovose [periplasm]. Sulphoquinovose transport via diffusion, encoded by ompL [b3875].
- Tetradecanoate (n-C14:0) [extracellular space] => Tetradecanoate (n-C14:0) [periplasm]. Tetradecanoate transport via facilitated irreversible diffusion (extracellular to periplasm), encoded by fadL [b2344]. MetaNetX MNXR99092.
- Tetradecenoate (n-C14:1) [extracellular space] => Tetradecenoate (n-C14:1) [periplasm]. Tetradecenoate transport via facilitated irreversible diffusion (extracellular to periplasm), encoded by fadL [b2344]. MetaNetX MNXR99096.
- H+ [periplasm] + Tetracycline [periplasm] => H+ [cytosol] + Tetracycline [extracellular space]. Tetracycline transport via TolC system, encoded by (acrA [b0463] and tolC [b3035] and acrD [b2470]) or (acrA [b0463] and tolC [b3035] and acrB [b0462]). MetaNetX MNXR104977.
- Uridine [extracellular space] <=> Uridine [periplasm]. Uridine transport via diffusion (extracellular to periplasm), encoded by tsx [b0411]. MetaNetX MNXR105165.
- Novobiocin [extracellular space] <=> Novobiocin [periplasm]. Novobiocin transport via diffusion (extracellular to periplasm), spontaneous (no gene). Rhea 35178, 35176; MetaNetX MNXR102008.
- H+ [periplasm] + Novobiocin [periplasm] => H+ [cytosol] + Novobiocin [extracellular space]. Novobiocin transport via TolC system, encoded by (acrA [b0463] and tolC [b3035] and acrD [b2470]) or (acrA [b0463] and tolC [b3035] and acrB [b0462]). MetaNetX MNXR102009.
- Rifampin [extracellular space] <=> Rifampin [periplasm]. Rifampin transport via diffusion (extracellular to periplasm), spontaneous (no gene). Rhea 35234, 35231; MetaNetX MNXR104014.
- H+ [periplasm] + Rifampin [periplasm] => H+ [cytosol] + Rifampin [extracellular space]. Rifampin transport via TolC system, encoded by (acrA [b0463] and tolC [b3035] and acrB [b0462]) or (acrA [b0463] and tolC [b3035] and acrD [b2470]). MetaNetX MNXR104015.

Genes: lamB, ompN, phoE, ompC, ompF, nanC, tsx, tonB, exbD, exbB, btuB, acrA, tolC, acrD, acrB, fhuE, cusC, cusB, cusF, cusA, fadL, ompL, fecA, fiu, cirA, fhuA, fepA